L-histidine biosynthesis in Pseudomonas putida (strain ATCC 700007 / DSM 6899 / JCM 31910 / BCRC 17059 / LMG 24140 / F1)

Class: Amino-acid biosynthesis

Sub-pathway: L-histidine from 5-phospho-alpha-D-ribose 1-diphosphate
Step 1 of 9: ATP phosphoribosyltransferase, gene hisG (Pput_1004), UniProt A5VZ55, EC 2.4.2.17
  1-(5-phospho-beta-D-ribosyl)-ATP + diphosphate = 5-phospho-alpha-D-ribose 1-diphosphate + ATP [RHEA:18473]
  Location: Cytoplasm
  Evidence for the pathway: by sequence model
Step 1 of 9: ATP phosphoribosyltransferase regulatory subunit, gene hisZ (Pput_4766), UniProt A5W9S6
  Location: Cytoplasm
  Function: Required for the first step of histidine biosynthesis. May allow the feedback regulation of ATP phosphoribosyltransferase activity by histidine.
  Evidence for the pathway: by sequence model
Step 2 of 9: Phosphoribosyl-ATP pyrophosphatase, gene hisE (Pput_4889), UniProt A5WA49, EC 3.6.1.31
  1-(5-phospho-beta-D-ribosyl)-ATP + H2O = 1-(5-phospho-beta-D-ribosyl)-5'-AMP + diphosphate + H(+) [RHEA:22828]
  Location: Cytoplasm
  Evidence for the pathway: by sequence model
Step 3 of 9: Phosphoribosyl-AMP cyclohydrolase, gene hisI (Pput_4888), UniProt A5WA48, EC 3.5.4.19
  1-(5-phospho-beta-D-ribosyl)-5'-AMP + H2O = 1-(5-phospho-beta-D-ribosyl)-5-[(5-phospho-beta-D-ribosylamino)methylideneamino]imidazole-4-carboxamide [RHEA:20049]
  Cofactors: Mg(2+), Zn(2+)
  Location: Cytoplasm
  Evidence for the pathway: by sequence model
Step 4 of 9: 1-(5-phosphoribosyl)-5-[(5-phosphoribosylamino)methylideneamino] imidazole-4-carboxamide isomerase, gene hisA (Pput_0312), UniProt A5VX75, EC 5.3.1.16
  1-(5-phospho-beta-D-ribosyl)-5-[(5-phospho-beta-D-ribosylamino)methylideneamino]imidazole-4-carboxamide = 5-[(5-phospho-1-deoxy-D-ribulos-1-ylimino)methylamino]-1-(5-phospho-beta-D-ribosyl)imidazole-4-carboxamide [RHEA:15469]
  Location: Cytoplasm
  Evidence for the pathway: by sequence model
Step 5 of 9: Imidazole glycerol phosphate synthase subunit HisF, gene hisF (Pput_0313), UniProt A5VX76, EC 4.3.2.10
  5-[(5-phospho-1-deoxy-D-ribulos-1-ylimino)methylamino]-1-(5-phospho-beta-D-ribosyl)imidazole-4-carboxamide + L-glutamine = D-erythro-1-(imidazol-4-yl)glycerol 3-phosphate + 5-amino-1-(5-phospho-beta-D-ribosyl)imidazole-4-carboxamide + L-glutamate + H(+) [RHEA:24793]
  Location: Cytoplasm
  Evidence for the pathway: by sequence model
Step 6 of 9: Imidazoleglycerol-phosphate dehydratase, gene hisB (Pput_0309), UniProt A5VX72, EC 4.2.1.19
  D-erythro-1-(imidazol-4-yl)glycerol 3-phosphate = 3-(imidazol-4-yl)-2-oxopropyl phosphate + H2O [RHEA:11040]
  Location: Cytoplasm
  Evidence for the pathway: by sequence model
Step 7 of 9: Histidinol-phosphate aminotransferase, gene hisC (Pput_1006), UniProt A5VZ57, EC 2.6.1.9
  L-histidinol phosphate + 2-oxoglutarate = 3-(imidazol-4-yl)-2-oxopropyl phosphate + L-glutamate [RHEA:23744]
  Cofactors: pyridoxal 5'-phosphate
  Evidence for the pathway: by sequence model
